# olefin beta-lactone synthetase
KEGG ortholog K22319
Symbol: oleC
EC: 6.1.3.1

[Functional classification]
- KEGG Orthology (KO) > Not Included in Pathway or Brite > Unclassified: metabolism > Enzymes with EC numbers
- Enzymes > 6. Ligases > 6.1  Forming carbon-oxygen bonds > 6.1.3  Cyclo-ligases > 6.1.3.1  olefin beta-lactone synthetase

[Cross-references]
- COG: COG0318

[References]
- Sukovich DJ et al. Structure, function, and insights into the biosynthesis of a head-to-head hydrocarbon in Shewanella oneidensis strain MR-1. Appl Environ Microbiol 76:3842-9 (2010) doi:10.1128/AEM.00433-10
